Pathway: glycine biosynthesis
Organism: Escherichia coli O81 (strain ED1a)

Class: Amino-acid biosynthesis

Sub-pathway: glycine from L-serine
Step 1 of 1: Serine hydroxymethyltransferase, gene glyA (ECED1_2978), UniProt B7MYI0, EC 2.1.2.1
  (6R)-5,10-methylene-5,6,7,8-tetrahydrofolate + glycine + H2O = (6S)-5,6,7,8-tetrahydrofolate + L-serine [RHEA:15481]
  Cofactors: pyridoxal 5'-phosphate
  Location: Cytoplasm
  Evidence for the pathway: by sequence model
